Alanine, aspartate and glutamate metabolism; rn00350 Tyrosine metabolism; rn00650 Butanoate metabolism; rn01100 Metabolic pathways; rn01120 Microbial metabolism in diverse environments in Acinetobacter baumannii ATCC 19606 = CIP 70.34 = JCM 6841
Subsystem of Curated model of A. baumannii ATCC 19606 (BioModels MODEL2406250008), a genome-scale metabolic model of Acinetobacter baumannii ATCC 19606 = CIP 70.34 = JCM 6841. It holds 2 reactions and 3 genes.

- Succinate semialdehyde + NAD+ + H2O => Succinate + NADH + H+ in the cytoplasm. succinate-semialdehyde:NAD+ oxidoreductase (EC 1.2.1.16, 1.2.1.24), encoded by PROKKA_03704 or PROKKA_01365 or PROKKA_00083.
- Succinate semialdehyde + NADP+ + H2O => Succinate + NADPH + H+ in the cytoplasm. succinate-semialdehyde:NADP+ oxidoreductase (EC 1.2.1.16, 1.2.1.79), encoded by PROKKA_03704 or PROKKA_01365 or PROKKA_00083.

Genes: PROKKA_03704, PROKKA_01365, PROKKA_00083